hsa-miR-486-3p
Homo sapiens, miRTarBase

Content: experimentally tested microRNA to target interactions; genes are those of the organism named

Repressed targets with strong evidence (14):
- FGFR4 (fibroblast growth factor receptor 4): Luciferase reporter assay, Western blotting, Immunohistochemistry (IHC), qRT-PCR; PMID 32313144
- PRKCD (protein kinase C delta): Luciferase reporter assay, qRT-PCR, Western blot; PMID 28339053
- BCL2L14 (BCL2 like 14): Luciferase reporter assay, Western blotting, qRT-PCR; PMID 31815358
- MAF (MAF bZIP transcription factor): Luciferase reporter assay, qRT-PCR, Western blot; PMID 25857263
- EGFR (epidermal growth factor receptor): Luciferase reporter assay, Western blotting, Immunohistochemistry (IHC), qRT-PCR; PMID 32313144
- SMAD3 (SMAD family member 3): Immunofluorescence, Immunoprecipitaion (IP), Luciferase reporter assay, qRT-PCR, Western blotting; PMID 34080770
- BCL11A (BCL11 transcription factor A): Luciferase reporter assay, qRT-PCR, Western blot (site uuauuaagcuagcaucugcccca); PMID 23593217
- SYK (spleen associated tyrosine kinase): qRT-PCR, Western blot; PMID 25983556
- SMAD2 (SMAD family member 2): Immunofluorescence, Immunoprecipitaion (IP), Luciferase reporter assay, qRT-PCR, Western blotting; PMID 34080770
- TGFB1 (transforming growth factor beta 1): Immunofluorescence, Immunoprecipitaion (IP), Luciferase reporter assay, qRT-PCR, Western blotting (site TATTTAAGGACACCCGTGCCCCA); PMID 34080770
- ECM1 (extracellular matrix protein 1): Luciferase reporter assay; PMID 27133046
- CCND1 (cyclin D1): Immunofluorescence, Immunoprecipitaion (IP), Luciferase reporter assay, qRT-PCR, Western blotting (site ATGAATTCTTATCCCCTGCCCCT); PMID 34080770
- UGT1A (UDP glucuronosyltransferase family 1 member A complex locus): Luciferase reporter assay, Western blotting, qRT-PCR (site GGUCCC); PMID 33432840
- FASN (fatty acid synthase): qRT-PCR, Western blot; PMID 25983556

Weak evidence from HITS-CLIP, PMID 19536157 (7):
- CCDC106 (coiled-coil domain containing 106)
- SACK1A (scaffolding CK1 anchoring protein A)
- SYNDIG1L (synapse differentiation inducing 1 like)
- MACROD2 (mono-ADP ribosylhydrolase 2)
- JMJD4 (jumonji domain containing 4)
- CYTH2 (cytohesin 2)
- LINC02897 (long independently transcribed non-coding RNA 2897)

Weak evidence from HITS-CLIP, PMID 22927820 (1):
- PKD1 (polycystin 1, transient receptor potential channel interacting)

Weak evidence from HITS-CLIP, PMID 23313552 (7):
EIF2S3 MTA1 WDR73 ATP6AP1 MYADM ALPI CRIPT

Weak evidence from HITS-CLIP, PMID 23824327 (11):
- ARHGAP18 (Rho GTPase activating protein 18)
- CDC42EP4 (CDC42 effector protein 4)
- DNAJC6 (DnaJ heat shock protein family (Hsp40) member C6)
- FAM167B (family with sequence similarity 167 member B)
- IER5 (immediate early response 5)
- ITGB3 (integrin subunit beta 3)
- OLFML2A (olfactomedin like 2A)
- PLXNA4 (plexin A4)
- SC5D (sterol-C5-desaturase)
- WNT16 (Wnt family member 16)
- ZNF616 (zinc finger protein 616)

Weak evidence from HITS-CLIP, PMID 24906430 (2):
ERBB2, HS6ST3

Weak evidence from HITS-CLIP, PMID 28735896 (1):
- MRNIP (MRN complex interacting protein)

Weak evidence from PAR-CLIP, PMID 20371350 (4):
- SKI (SKI proto-oncogene)
- RPL18A (ribosomal protein L18a)
- CC2D1B (coiled-coil and C2 domain containing 1B)
- TMCC1 (transmembrane and coiled-coil domain family 1)

Weak evidence from PAR-CLIP, PMID 21572407 (2):
RAF1, RPL10

Weak evidence from PAR-CLIP, PMID 22012620 (1):
- UNC119B (unc-119 lipid binding chaperone B)

Weak evidence from PAR-CLIP, PMID 22291592 (2):
RALY, TAGLN

Weak evidence from PAR-CLIP, PMID 23446348 (8):
OGT, NACC2, HNRNPUL1, SYTL3, MED28, EMP1, UBBP4, TUBB8

Weak evidence from PAR-CLIP, PMID 23592263 (84):
ADISSP AP1G1 ATXN7L3 ATXN7L3B B4GALNT4 BAZ2A BCL3 BCL7A BRSK2 CACNA2D2 CAD CALR CAMK2A CAPN15 CASKIN1 CASZ1 CIAPIN1 COPZ1 CST9 CTDNEP1 DAZAP2 DLGAP4 EIF5AL1 ELOVL5 ENG
FXR2 GFER HECTD3 HIVEP3 KLHL38 KMT2D KRT80 LGSN LY6E MBD4 MBD6 MDM4 MEN1 MKNK2 MNT MRPL34 MTHFSD MTMR12 NAV1 NDRG3 NID1 NTN1 PAX2 PGAM4 PHF12
PIN1 POFUT2 POU3F1 PPP1R14A PTGES PTPRF REPIN1 RNF41 RXRA SCARF2 SH3PXD2A SHMT1 SIK1 SLC25A34 SLC29A1 SLC4A2 SPRED1 SRCIN1 SREBF2 STRN4 SYNGR1 TANGO2 TMPRSS5 TNRC6B TUBB2A
TXLNA TXNDC16 U2AF2 UBB UST WAC ZC3HAV1L ZFHX3 ZMAT5

Weak evidence from PAR-CLIP, PMID 24398324 (3):
KRT8, NSD1, RFWD3

Weak evidence from PAR-CLIP, PMID 26701625 (54):
TUBB, REXO1, IFITM3, SBK1, CFL1, ELFN2, MAP4, AMH, FZD7, ZC3H7B, CD276, POLL, CRABP2, EPHA2, PGAM1, ADIRF, MYH9, IP6K1, STIP1, NFIC, HCN2, ARL4C, SLC25A22, NR6A1, CEBPB,
PTMS, NACC1, SFN, MAFK, LASP1, CDKN1A, AHDC1, CTSA, TIMM50, RNF187, DDX39B, NCS1, SPATA2, THY1, HMGA1, PRAG1, GPR107, PEA15, AGAP1, CHD3, SZRD1, COL18A1, ZNF787, UBL5, CALM3,
NPTXR, LUZP1, SARS1, POLR2F

Weak evidence from PAR-CLIP, PMID 27292025 (9):
- GPRC5C (G protein-coupled receptor class C group 5 member C)
- ATP6V1E1 (ATPase H+ transporting V1 subunit E1)
- IL31RA (interleukin 31 receptor A)
- CRCP (CGRP receptor component)
- MFGE8 (milk fat globule EGF and factor V/VIII domain containing)
- NAA30 (N-alpha-acetyltransferase 30, NatC catalytic subunit)
- KDM6B (lysine demethylase 6B)
- GDE1 (glycerophosphodiester phosphodiesterase 1)
- OTUD4 (OTU deubiquitinase 4)
